Curated chemical-gene interactions, Comparative Toxicogenomics Database
Organism: Rattus norvegicus

The compound results in decreased activity of protein:
- Ache (PMID 1855619)

The compound results in increased expression of mRNA alternative form:
- Hsp90aa1 (PMID 8792849)

Compound: Fenthion (MeSH D005284)
